Organism: Drosophila melanogaster

Ligands in cell-cell communication lists:
1. DIP-eta: listed by FlyPhoneDB2; other; high rank; annotation
2. DIP-iota: listed by FlyPhoneDB2; other; high rank; annotation

Receptor: dpr3